Glycogen degradation in Shigella sonnei (strain Ss046)

Class: Glycan degradation

Member: Glycogen debranching enzyme, gene glgX (SSON_3671), UniProt Q3YW94, EC 3.2.1.196
  Hydrolysis of (1->6)-alpha-D-glucosidic linkages to branches with degrees of polymerization of three or four glucose residues in limit dextrin.
  Evidence for the pathway: by sequence model
